phenarsazine chloride
Homo sapiens, Comparative Toxicogenomics Database, MeSH C010283

Effects on cell and tissue processes:
- phenarsazine chloride results in increased negative regulation of cell population proliferation, in Leukocytes (PMID 8593082)
